Reaction: NAD+ + (3S)-3-Hydroxyadipyl-CoA <-> NADH + H+ + 3-Oxoadipyl-CoA (SABIO-RK)
Pathways: Caprolactam degradation; Metabolic pathways; Microbial metabolism in diverse environments; Phenylalanine metabolism
KEGG Reaction: R06941